Ckmt1 (MGI:MGI:99441)
Organism: Mus musculus
Type: Gene Ontology causal activity model

Other statements:
- Ckmt1 (located in mitochondrion (part of brain)) [high throughput direct assay: PMID 14651853]
- Ckmt1 (located in mitochondrion (part of heart)) [high throughput direct assay: PMID 14651853]
- Ckmt1 (located in mitochondrion (part of liver)) [high throughput direct assay: PMID 14651853]
- Ckmt1 (located in mitochondrion (part of metanephros)) [high throughput direct assay: PMID 14651853]
- Ckmt1 (located in mitochondrion) [high throughput direct assay: PMID 18614015]